Equation: (6R)-L-erythro-5,6,7,8-tetrahydrobiopterin + 2 NADP(+) = 6-pyruvoyl-5,6,7,8-tetrahydropterin + 2 NADPH + 2 H(+)
Left side:
- (6R)-L-erythro-5,6,7,8-tetrahydrobiopterin [sapropterin]: CHEBI:59560; formula C9H15N5O3, charge 0; SMILES C[C@H](O)[C@H](O)[C@H]1CNc2nc(N)[nH]c(=O)c2N1
- 2 x NADP(+) [NADP(3−)]: CHEBI:58349; formula C21H25N7O17P3, charge -3; SMILES NC(=O)c1ccc[n+]([C@@H]2O[C@H](COP(=O)([O-])OP(=O)([O-])OC[C@H]3O[C@@H](n4cnc5c(N)ncnc54)[C@H](OP(=O)([O-])[O-])[C@@H]3O)[C@@H](O)[C@H]2O)c1
Right side:
- 6-pyruvoyl-5,6,7,8-tetrahydropterin [(R)-dyspropterin]: CHEBI:136564; formula C9H11N5O3, charge 0; SMILES CC(=O)C(=O)[C@H]1CNc2nc(N)[nH]c(=O)c2N1
- 2 x NADPH [NADPH(4−)]: CHEBI:57783; formula C21H26N7O17P3, charge -4; SMILES NC(=O)C1=CN([C@@H]2O[C@H](COP(=O)([O-])OP(=O)([O-])OC[C@H]3O[C@@H](n4cnc5c(N)ncnc54)[C@H](OP(=O)([O-])[O-])[C@@H]3O)[C@@H](O)[C@H]2O)C=CC1
- 2 x H(+) [hydron]: CHEBI:15378; formula H, charge 1; SMILES [H+]
Reaction SMILES (left to right): [H][C@]1([C@@H](O)[C@H](C)O)CNC2=C(N1)C(=O)N/C(N)=N\2.NC(=O)C1=CC=C[N+]([C@@H]2O[C@H](COP(=O)([O-])OP(=O)([O-])OC[C@H]3O[C@@H](N4C=NC5=C4N=CN=C5N)[C@H](OP(=O)([O-])[O-])[C@@H]3O)[C@@H](O)[C@H]2O)=C1.NC(=O)C1=CC=C[N+]([C@@H]2O[C@H](COP(=O)([O-])OP(=O)([O-])OC[C@H]3O[C@@H](N4C=NC5=C4N=CN=C5N)[C@H](OP(=O)([O-])[O-])[C@@H]3O)[C@@H](O)[C@H]2O)=C1>>[H][C@]1(C(=O)C(C)=O)CNC2=C(N1)C(=O)NC(N)=N2.NC(=O)C1=CN([C@@H]2O[C@H](COP(=O)([O-])OP(=O)([O-])OC[C@H]3O[C@@H](N4C=NC5=C4N=CN=C5N)[C@H](OP(=O)([O-])[O-])[C@@H]3O)[C@@H](O)[C@H]2O)C=CC1.NC(=O)C1=CN([C@@H]2O[C@H](COP(=O)([O-])OP(=O)([O-])OC[C@H]3O[C@@H](N4C=NC5=C4N=CN=C5N)[C@H](OP(=O)([O-])[O-])[C@@H]3O)[C@@H](O)[C@H]2O)C=CC1.[H+].[H+]
Status: approved, chemically balanced.
Specific form of: (6R)-5,6,7,8-tetrahydrobiopterin + 2 NADP(+) = 6-pyruvoyl-5,6,7,8-tetrahydropterin + 2 NADPH + 2 H(+) (RHEA:24738)

Enzymes curated in Swiss-Prot (8 proteins, 8 organisms):
- Dictyostelium discoideum (Social amoeba): sprA (Q54GP3; physiological direction right-to-left; experimental; PMID:10987137, PMID:15896778, PMID:16527408)
- Bos taurus (Bovine): SPR (Q17QK8)
- Homo sapiens (Human): SPR (P35270; physiological direction right-to-left; curator inference; PMID:10350607)
- Meriones unguiculatus (Mongolian jird) (Gerbillus unguiculatus): SPR (Q8R536)
- Mus musculus (Mouse): Spr (Q64105)
- Rattus norvegicus (Rat): Spr (P18297; physiological direction right-to-left; curator inference; PMID:10350607)
- Xenopus laevis (African clawed frog): spr (Q7ZY31)
- Xenopus tropicalis (Western clawed frog) (Silurana tropicalis): spr (B0BML7)

Literature: PMID:7052139, PMID:16510994, PMID:6200109, PMID:7528005, PMID:9405351, PMID:10987137, PMID:16308317, PMID:3904835

Enzyme classification: EC 1.1.1.153, sepiapterin reductase (L-erythro-7,8-dihydrobiopterin forming)
Gene Ontology function: GO:0004757 sepiapterin reductase (NADP+) activity
Cross-references: MetaCyc RXN-8853; KEGG R08208
Comment: Multi-step reaction: RHEA:42500 and RHEA:11772
Rhea entry RHEA:32627.
